Reaction catalysed:
- (5Z,9E,14Z)-(8xi,11R,12S)-11,12-epoxy-8-hydroxyicosa-5,9,14-trienoate + H2O = (5Z,9E,14Z)-(8xi,11xi,12S)-8,11,12-trihydroxyicosa-5,9,14-trienoate
Rhea reactions: (5Z,9E,14Z)-(8xi,11R,12S)-11,12-epoxy-8-hydroxyicosa-5,9,14-trienoate + H2O = (5Z,9E,14Z)-(8xi,11xi,12S)-8,11,12-trihydroxyicosa-5,9,14-trienoate (RHEA:16665)

This is EC 3.3.2.7, hepoxilin-epoxide hydrolase.
Other names: hepoxilin A3 hydrolase; hepoxilin epoxide hydrolase; hepoxylin hydrolase
Class: Hydrolases (EC 3.-.-.-) > Acting on ether bonds (EC 3.3.-.-) > Ether hydrolases (EC 3.3.2.-)
Comments:
- Converts hepoxilin A3 into trioxilin A3.
- Highly specific for the substrate, having only slight activity with other epoxides such as leukotriene A4 and styrene oxide.
- Probably plays a modulatory role in inflammation, vascular physiology, systemic glucose metabolism and neurological function.
